Organism: Homo sapiens
Type: enzyme
General function: Involved in monooxygenase activity
Domains: p450 (PF00067)

Associated metabolites:
6-Hydroxymelatonin; Androstenedione; Formic acid; Estrone; Estradiol; NADP; NADPH; Testosterone; Linoleic acid; Arachidonic acid; Parathion; Oxygen; Formaldehyde; Caffeine; all-trans-Retinoic acid; Paraxanthine; Valproic acid; Water; 5,6-Epoxy-8,11,14-eicosatrienoic acid; 8,9-Epoxyeicosatrienoic acid; Testosterone sulfate; Heme; Hydrogen sulfide; 19-Hydroxyandrost-4-ene-3,17-dione; 7a-Hydroxytestosterone; 19-Oxotestosterone; 15(S)-HPETE; 14,15-Epoxy-5,8,11-eicosatrienoic acid; 11,12-Epoxyeicosatrienoic acid; 16(R)-HETE; 11,12,15-THETA; 11H-14,15-EETA; 11,14,15-THETA; 9,10-Epoxyoctadecenoic acid; 12,13-EpOME; Codeine; Citalopram; 15H-11,12-EETA; 19-Oxoandrost-4-ene-3,17-dione; 19-Hydroxytestosterone; 19(S)-HETE

Gene Ontology:
Function: electron carrier activity; iron ion binding; monooxygenase activity; ion binding; heme binding; oxidoreductase activity, acting on paired donors, with incorporation or reduction of molecular oxygen, reduced flavin or flavoprotein as one donor, and incorporation of one atom of oxygen; transition metal ion binding; catalytic activity; binding; oxidoreductase activity; metal ion binding; cation binding
Process: metabolic process; oxidation reduction

References:
PMID 11181995

Protein: Cytochrome P450, family 1, subfamily A, polypeptide 1 (gene CYP1A1, UniProt A0N0X8, HMDBP07417, locus 15q24.1); also called SubName: Cytochrome P450, family 1, subfamily A, polypeptide 1, isoform CRA_a, SubName: cDNA, FLJ94514, Homo sapiens cytochrome P450, family 1, subfamily A, polypeptide 1(CYP1A1), mRNA